Caption: Thiamin biosynthesis in plants. Synthesis of pyrimidine and thiazole moieties as well as their condensation occurs in plastids. Biosynthesis pathway is shown in blue, enzymes in black. Transport across membranes is proposed to be carrier-mediated (barrels), of which the identified mitochondrial TPP carrier is indicated (red barrel) (). The chemical structure of thiamin is depicted, of which the free hydroxyl group can be pyrophosphorylated by action of thiamin pyrophosphokinase (TPK). End product feed-back, performed by TPP on the THIC riboswitch, is depicted in red. Products: Gly, glycine; NAD+, nicotinamide adenine dinucleotide; SAM, S-adenosylmethionine; AIR, 5-aminoimidazole ribonucleotide; HET-P, 4-methyl-5-β-hydroxyethylthiazole phosphate; HMP-P, 4-amino-2-methyl-5-hydroxymethylpyrimidine phosphate; HMP-PP, HMP-pyrophosphate; TMP, thiamin monophosphate; TPP, thiamin pyrophosphate. Enzymes: THIC, HMP-P synthase; THI1, HET-P synthase; TH1, HMP-P kinase/TMP pyrophosphorylase; TPK, thiamin pyrophosphokinase; TH2, TMP phosphatase, PALE GREEN1.
Paper: Toward Eradication of B-Vitamin Deficiencies: Considerations for Crop Biofortification. Simon Strobbe, et al. Front Plant Sci. 2018;9:443. PMC5897740, F1
Pathway figure: Thiamin biosynthesis in plants
